Transport reactions in Escherichia coli (part 5 of 9)
Subsystem of Kim2021 - Development of a Genome-Scale Metabolic Model and Phenome Analysis of the Probiotic Escherichia coli Strain Nissle 1917 (BioModels BIOMD0000001062), a genome-scale metabolic model of Escherichia coli. It holds 924 reactions and 476 genes.
The model assigns no subsystems; reactions are grouped by the KEGG pathway of their KEGG reaction, so a group may be only a fragment of its pathway.

reaction | equation | compartment | EC | gene rule | PMID
NI2abcpp: Nickle (Ni+2) ABC transporter (periplasm) | ATP [cytosol] + H2O [cytosol] + Nickel [cytosol] -> ADP [cytosol] + H+ [cytosol] + Nickel [periplasm] + Phosphate [cytosol] | several | 3.6.3.24 | zntA [ECOLIN_RS19835] | -
NI2tpp: Nickel (+2) transport in via permease (no H+) | Nickel [periplasm] -> Nickel [cytosol] | several | - | corA [ECOLIN_RS21905] | -
NI2t3pp: Nickle (Ni+2) transport out via proton antiport (periplasm) | H+ [periplasm] + Nickel [cytosol] -> H+ [cytosol] + Nickel [periplasm] | several | - | fieF [ECOLIN_RS22550] | -
NACtex: Nicotinic acid transport via diffusion (extracellular to periplasm) | Nicotinate [extracellular space] <-> Nicotinate [periplasm] | several | - | phoE [ECOLIN_RS01820] or ompF [ECOLIN_RS04920] or ompN [ECOLIN_RS08090] or ompC [ECOLIN_RS12935] | -
NACtpp: Nicotinic acid uptake (periplasm) | Nicotinate [periplasm] -> Nicotinate [cytosol] | several | - | - | -
CTBTabcpp: Crotonobetaine transport via ABC system (periplasm) | ATP [cytosol] + Crotonobetaine [periplasm] + H2O [cytosol] -> ADP [cytosol] + Crotonobetaine [cytosol] + H+ [cytosol] + Phosphate [cytosol] | several | - | proW [ECOLIN_RS14935] and proV [ECOLIN_RS14930] and proX [ECOLIN_RS14940] | -
NH4tex: Ammonia transport via diffusion (extracellular to periplasm) | Ammonium [extracellular space] <-> Ammonium [periplasm] | several | - | ompN [ECOLIN_RS08090] or ompC [ECOLIN_RS12935] or phoE [ECOLIN_RS01820] or ompF [ECOLIN_RS04920] | -
H2O2tex: Hydrogen peroxide transport via diffusion (external) | Hydrogen peroxide [extracellular space] <-> Hydrogen peroxide [periplasm] | several | - | phoE [ECOLIN_RS01820] or ompF [ECOLIN_RS04920] or ompN [ECOLIN_RS08090] or ompC [ECOLIN_RS12935] | -
ADEtex: Adenine transport via diffusion (extracellular to periplasm) | Adenine [extracellular space] <-> Adenine [periplasm] | several | - | phoE [ECOLIN_RS01820] or ompF [ECOLIN_RS04920] or ompN [ECOLIN_RS08090] or ompC [ECOLIN_RS12935] | -
ADEt2rpp: Adenine transport via proton symport (reversible) (periplasm) | Adenine [periplasm] + H+ [periplasm] <-> Adenine [cytosol] + H+ [cytosol] | several | - | xanP [ECOLIN_RS20810] or adeP [ECOLIN_RS21385] or adeQ [ECOLIN_RS21135] | -
ADNtex: Adenosine transport via diffusion (extracellular to periplasm) | Adenosine [extracellular space] <-> Adenosine [periplasm] | several | - | tsx [ECOLIN_RS02490] | -
ADNt2pp_copy1: Adenosine transport in via proton symport (periplasm) | Adenosine [periplasm] + H+ [periplasm] -> Adenosine [cytosol] + H+ [cytosol] | several | - | nupG [ECOLIN_RS16485] or nupC [ECOLIN_RS13760] | -
ADNt2pp_copy2: Adenosine transport in via proton symport (periplasm) | Adenosine [periplasm] + H+ [periplasm] <-> Adenosine [cytosol] + H+ [cytosol] | several | - | xapB [ECOLIN_RS13825] | -
ASO3tex: Arsenite transport via diffusion (extracellular to periplasm) | Arsenite [extracellular space] <-> Arsenite [periplasm] | several | - | phoE [ECOLIN_RS01820] or ompF [ECOLIN_RS04920] or ompN [ECOLIN_RS08090] or ompC [ECOLIN_RS12935] | -
ALAtex: L-alanine transport via diffusion (extracellular to periplasm) | L-Alanine [extracellular space] <-> L-Alanine [periplasm] | several | - | phoE [ECOLIN_RS01820] or ompN [ECOLIN_RS08090] or ompC [ECOLIN_RS12935] or ompF [ECOLIN_RS04920] | -
ALAabcpp: L-alanine transport via ABC system (periplasm) | L-Alanine [periplasm] + ATP [cytosol] + H2O [cytosol] -> ADP [cytosol] + L-Alanine [cytosol] + H+ [cytosol] + Phosphate [cytosol] | several | - | livF [ECOLIN_RS19755] and livM [ECOLIN_RS19765] and livG [ECOLIN_RS19760] and livJ [ECOLIN_RS19790] and livH [ECOLIN_RS19770] | -
ALAtpp: L-alanine export via facilited diffusion | L-Alanine [cytosol] -> L-Alanine [periplasm] | several | - | alaE [ECOLIN_RS14885] | -
ALAt4pp: L-alanine transport in via sodium symport (periplasm) | L-Alanine [periplasm] + Sodium [periplasm] -> L-Alanine [cytosol] + Sodium [cytosol] | several | - | yaaJ [ECOLIN_RS00040] | -
ALAt2pp_copy2: L-alanine transport in via proton symport (periplasm) | L-Alanine [periplasm] + H+ [periplasm] <-> L-Alanine [cytosol] + H+ [cytosol] | several | - | - | -
ALAt2pp: L-alanine transport in via proton symport (periplasm) | L-Alanine [periplasm] + H+ [periplasm] -> L-Alanine [cytosol] + H+ [cytosol] | several | - | cycA [ECOLIN_RS24450] or dtpC [ECOLIN_RS23900] | -
ALAt2pp_copy1: L-alanine transport in via proton symport (periplasm) | L-Alanine [periplasm] + H+ [periplasm] -> L-Alanine [cytosol] + H+ [cytosol] | several | - | cycA [ECOLIN_RS24450] | -
BALAtex: Beta-alanine transport via diffusion (extracellular to periplasm) | Beta-Alanine [extracellular space] <-> Beta-Alanine [periplasm] | several | - | phoE [ECOLIN_RS01820] or ompF [ECOLIN_RS04920] or ompN [ECOLIN_RS08090] or ompC [ECOLIN_RS12935] | -
BALAt2pp: Beta-alanine transport in via proton symport (periplasm) | Beta-Alanine [periplasm] + H+ [periplasm] -> Beta-Alanine [cytosol] + H+ [cytosol] | several | - | cycA [ECOLIN_RS24450] | -
DALAtex: D-Alanine transport via diffusion (extracellular to periplasm) | D-Alanine [extracellular space] <-> D-Alanine [periplasm] | several | - | phoE [ECOLIN_RS01820] or ompF [ECOLIN_RS04920] or ompN [ECOLIN_RS08090] or ompC [ECOLIN_RS12935] | -
DALAt2pp: D-alanine transport in via proton symport (periplasm) | D-Alanine [periplasm] + H+ [periplasm] -> D-Alanine [cytosol] + H+ [cytosol] | several | - | cycA [ECOLIN_RS24450] | -
MANGLYCtex: 2-O-alpha-mannosyl-D-glycerate transport via diffusion (extracellular to periplasm) | 2(alpha-D-Mannosyl)-D-glycerate [extracellular space] <-> 2(alpha-D-Mannosyl)-D-glycerate [periplasm] | several | - | phoE [ECOLIN_RS01820] or ompF [ECOLIN_RS04920] or ompN [ECOLIN_RS08090] or ompC [ECOLIN_RS12935] | -
MANGLYCptspp: 2-O-alpha-mannosyl-D-glycerate transport via PEP:Pyr PTS (periplasm) | 2(alpha-D-Mannosyl)-D-glycerate [periplasm] + Phosphoenolpyruvate [cytosol] -> 2(alpha-D-Mannosyl-6-phosphate)-D-glycerate [cytosol] + Pyruvate [cytosol] | several | - | - | -
AMPtex: AMP transport via diffusion (extracellular to periplasm) | AMP [extracellular space] <-> AMP [periplasm] | several | - | ompC [ECOLIN_RS12935] or phoE [ECOLIN_RS01820] or ompF [ECOLIN_RS04920] or ompN [ECOLIN_RS08090] | -
FRUURtex: D-fructuronate transport via diffusion (extracellular) | D-Fructuronate [extracellular space] <-> D-Fructuronate [periplasm] | several | - | phoE [ECOLIN_RS01820] or ompF [ECOLIN_RS04920] or ompN [ECOLIN_RS08090] or ompC [ECOLIN_RS12935] | -
ARBtex: L-arabinose transport via diffusion (extracellular to periplasm) | L-Arabinose [extracellular space] <-> L-Arabinose [periplasm] | several | - | phoE [ECOLIN_RS01820] or ompF [ECOLIN_RS04920] or ompN [ECOLIN_RS08090] or ompC [ECOLIN_RS12935] | -
ARBt2rpp: L-arabinose transport via proton symport (periplasm) | L-Arabinose [periplasm] + H+ [periplasm] <-> L-Arabinose [cytosol] + H+ [cytosol] | several | - | araE [ECOLIN_RS15945] | -
ARBt3ipp: L-arabinose transport via proton antiport (periplasm) | L-Arabinose [cytosol] + H+ [periplasm] -> L-Arabinose [periplasm] + H+ [cytosol] | several | - | ydeA [ECOLIN_RS08720] | -
ARBabcpp: L-arabinose transport via ABC system (periplasm) | L-Arabinose [periplasm] + ATP [cytosol] + H2O [cytosol] -> ADP [cytosol] + L-Arabinose [cytosol] + H+ [cytosol] + Phosphate [cytosol] | several | 3.6.3.17 | araH [ECOLIN_RS10820] and araF [ECOLIN_RS10830] and araG [ECOLIN_RS10825] | -
ASCBtex: L-ascorbate transport via diffusion (extracellular to periplasm) | L-Ascorbate [extracellular space] <-> L-Ascorbate [periplasm] | several | - | phoE [ECOLIN_RS01820] or ompF [ECOLIN_RS04920] or ompN [ECOLIN_RS08090] or ompC [ECOLIN_RS12935] | -
ASCBptspp: L-ascorbate transport via PEP:Pyr PTS (periplasm) | L-Ascorbate [periplasm] + Phosphoenolpyruvate [cytosol] -> L-ascorbate-6-phosphate [cytosol] + Pyruvate [cytosol] | several | - | ulaC [ECOLIN_RS24345] and ulaA [ECOLIN_RS24335] and ptsH [ECOLIN_RS13875] and ptsI [ECOLIN_RS13880] and ulaB [ECOLIN_RS24340] | -
ECAtpp: Enterobacterial common antigen transferase (flippase, cytoplasm to periplasm) | Undecaprenyl-diphospho N-acetylglucosamine-N-acetylmannosaminuronate-N-acetamido-4,6-dideoxy-D-galactose [cytosol] -> Undecaprenyl-diphospho N-acetylglucosamine-N-acetylmannosaminuronate-N-acetamido-4,6-dideoxy-D-galactose [periplasm] | several | - | wzxE [ECOLIN_RS21765] | -
GLYCAtex: D-glycerate transport via diffusion (extracellular to periplasm) | (R)-Glycerate [extracellular space] <-> (R)-Glycerate [periplasm] | several | - | phoE [ECOLIN_RS01820] or ompF [ECOLIN_RS04920] or ompN [ECOLIN_RS08090] or ompC [ECOLIN_RS12935] | -
GLYCAt2rpp: D-glycerate transport via proton symport, reversible (periplasm) | (R)-Glycerate [periplasm] + H+ [periplasm] <-> (R)-Glycerate [cytosol] + H+ [cytosol] | several | - | garP [ECOLIN_RS17970] or gudP [ECOLIN_RS15540] | -
BUTtex: Butyrate transport via diffusion (extracellular to periplasm) | Butyrate (n-C4:0) [extracellular space] <-> Butyrate (n-C4:0) [periplasm] | several | - | phoE [ECOLIN_RS01820] or ompF [ECOLIN_RS04920] or ompN [ECOLIN_RS08090] or ompC [ECOLIN_RS12935] | -
FE3HOXtonex: Fe(III)hydroxamine transport via ton system (extracellular) | Fe(III)hydroxamate [extracellular space] + H+ [periplasm] -> Fe(III)hydroxamate [periplasm] + H+ [cytosol] | several | - | tonB [ECOLIN_RS07560] and exbD [ECOLIN_RS17300] and exbB [ECOLIN_RS17305] and fhuA [ECOLIN_RS00840] | -
FE3HOXabcpp: Ferric-dicitrate transport via ABC system (periplasm) | ATP [cytosol] + Fe(III)hydroxamate [periplasm] + H2O [cytosol] -> ADP [cytosol] + Fe(III)hydroxamate [cytosol] + H+ [cytosol] + Phosphate [cytosol] | several | - | fhuC [ECOLIN_RS00845] and fhuD [ECOLIN_RS00850] and fhuB [ECOLIN_RS00855] | -
CHLtex: Choline transport via diffusion (extracellular to periplasm) | Choline [extracellular space] <-> Choline [periplasm] | several | - | phoE [ECOLIN_RS01820] or ompF [ECOLIN_RS04920] or ompN [ECOLIN_RS08090] or ompC [ECOLIN_RS12935] | -
CHLabcpp: Choline transport via ABC system (periplasm) | Choline [periplasm] + ATP [cytosol] + H2O [cytosol] -> ADP [cytosol] + Choline [cytosol] + H+ [cytosol] + Phosphate [cytosol] | several | - | yehX [ECOLIN_RS25565] and yehW [ECOLIN_RS12470] and osmF [ECOLIN_RS25495] and yehY [ECOLIN_RS25570] | -
CHLt3pp: Choline transport via proton antiport (periplasm) | Choline [cytosol] + H+ [periplasm] -> Choline [periplasm] + H+ [cytosol] | several | - | emrE [ECOLIN_RS11040] | -
CHLt2pp: Choline transport via proton symport (periplasm) | Choline [periplasm] + H+ [periplasm] -> Choline [cytosol] + H+ [cytosol] | several | - | betT [ECOLIN_RS02065] | -
MMETtex: S-methyl-L-methionine transport via diffusion (extracellular to periplasm) | S-Methyl-L-methionine [extracellular space] <-> S-Methyl-L-methionine [periplasm] | several | - | phoE [ECOLIN_RS01820] or ompF [ECOLIN_RS04920] or ompN [ECOLIN_RS08090] or ompC [ECOLIN_RS12935] | -
MMETt2pp: S-methylmethionine permease (periplasm) | S-Methyl-L-methionine [periplasm] + H+ [periplasm] -> S-Methyl-L-methionine [cytosol] + H+ [cytosol] | several | - | - | -
FE3tex: Iron (III) transport via diffusion (extracellular to periplasm) | Iron (Fe3+) [extracellular space] <-> Iron (Fe3+) [periplasm] | several | - | phoE [ECOLIN_RS01820] or ompF [ECOLIN_RS04920] or ompN [ECOLIN_RS08090] or ompC [ECOLIN_RS12935] | -
FE3abcpp: Iron (III) transport via ABC system (periplasm to cytoplasm) | ATP [cytosol] + Iron (Fe3+) [periplasm] + H2O [cytosol] -> ADP [cytosol] + Iron (Fe3+) [cytosol] + H+ [cytosol] + Phosphate [cytosol] | several | 3.6.3.30 | - | -
MG2tex: Magnesium (Mg+2) transport via diffusion (extracellular to periplasm) | Magnesium [extracellular space] <-> Magnesium [periplasm] | several | - | phoE [ECOLIN_RS01820] or ompF [ECOLIN_RS04920] or ompN [ECOLIN_RS08090] or ompC [ECOLIN_RS12935] | -
MG2uabcpp: Magnesium (Mg+2) ABC transporter (ubtake, periplasm) | Magnesium [periplasm] + ATP [cytosol] + H2O [cytosol] -> Magnesium [cytosol] + ADP [cytosol] + H+ [cytosol] + Phosphate [cytosol] | several | 3.6.3.2 | mgtA [ECOLIN_RS24610] | -
MG2t3_2pp: Magnesium (Mg+2) transport in/out via proton antiport (periplasm) | 2 H+ [cytosol] + Magnesium [periplasm] <-> 2 H+ [periplasm] + Magnesium [cytosol] | several | - | - | -
MG2tpp: Magnesium (+2) transport in via diffusion | Magnesium [periplasm] -> Magnesium [cytosol] | several | - | corA [ECOLIN_RS21905] | -
Zn2tex: Zinc (Zn+2) transport via diffusion (extracellular to periplasm) | Zinc [extracellular space] <-> Zinc [periplasm] | several | - | phoE [ECOLIN_RS01820] or ompF [ECOLIN_RS04920] or ompN [ECOLIN_RS08090] or ompC [ECOLIN_RS12935] | -
ZNabcpp: Zinc (Zn+2) transport via ABC system (periplasm) | Zinc [periplasm] + ATP [cytosol] + H2O [cytosol] -> Zinc [cytosol] + ADP [cytosol] + H+ [cytosol] + Phosphate [cytosol] | several | 3.6.3.5 | znuB [ECOLIN_RS10355] and znuC [ECOLIN_RS10350] and znuA [ECOLIN_RS10345] | -
ZN2abcpp: Zinc (Zn+2) ABC transporter, efflux (periplasm) | ATP [cytosol] + H2O [cytosol] + Zinc [cytosol] -> ADP [cytosol] + H+ [cytosol] + Phosphate [cytosol] + Zinc [periplasm] | several | 3.6.3.5 | zntA [ECOLIN_RS19835] | -
ZN2tpp: Zinc transport in via permease (no H+) | Zinc [periplasm] -> Zinc [cytosol] | several | - | zupT [ECOLIN_RS17555] | -
ZN2t3pp: Zinc (Zn+2) transport out via proton antiport (periplasm) | H+ [periplasm] + Zinc [cytosol] -> H+ [cytosol] + Zinc [periplasm] | several | - | fieF [ECOLIN_RS22550] | -
CD2tex: Cadmium (Cd+2) transport via diffusion (extracellular to periplasm) | Cadmium [extracellular space] <-> Cadmium [periplasm] | several | - | phoE [ECOLIN_RS01820] or ompF [ECOLIN_RS04920] or ompN [ECOLIN_RS08090] or ompC [ECOLIN_RS12935] | -
CD2tpp: Cadmium (+2) transport in via permease (no H+) | Cadmium [periplasm] -> Cadmium [cytosol] | several | - | zupT [ECOLIN_RS17555] | -
CD2t3pp: Cadmium (Cd+2) transport out via proton antiport (periplasm) | Cadmium [cytosol] + H+ [periplasm] -> Cadmium [periplasm] + H+ [cytosol] | several | - | fieF [ECOLIN_RS22550] | -
CD2abcpp: Cadmium (Cd+2) ABC transporter (periplasm) | ATP [cytosol] + Cadmium [cytosol] + H2O [cytosol] -> ADP [cytosol] + Cadmium [periplasm] + H+ [cytosol] + Phosphate [cytosol] | several | 3.6.3.46, 3.6.3.3 | zntA [ECOLIN_RS19835] | -
H2Otpp: H2O transport via diffusion (periplasm) | H2O [periplasm] <-> H2O [cytosol] | several | - | aqpZ [ECOLIN_RS04655] (can also be spontaneous) | -
CO2tex: CO2 transport via diffusion (extracellular to periplasm) | CO2 [extracellular space] <-> CO2 [periplasm] | several | - | phoE [ECOLIN_RS01820] or ompF [ECOLIN_RS04920] or ompN [ECOLIN_RS08090] or ompC [ECOLIN_RS12935] | -
CRNtex: L-carnitine transport via diffusion (extracellular to periplasm) | L-Carnitine [extracellular space] <-> L-Carnitine [periplasm] | several | - | phoE [ECOLIN_RS01820] or ompF [ECOLIN_RS04920] or ompN [ECOLIN_RS08090] or ompC [ECOLIN_RS12935] | -
CRNt7pp: Carnitine/butyrobetaine antiporter (periplasm) | L-Carnitine [periplasm] + Gamma-butyrobetaine [cytosol] -> L-Carnitine [cytosol] + Gamma-butyrobetaine [periplasm] | several | - | caiT [ECOLIN_RS00220] | -
CRNt2rpp: L-carnitine outward transport (H+ antiport) | L-Carnitine [periplasm] + H+ [periplasm] <-> L-Carnitine [cytosol] + H+ [cytosol] | several | - | proP [ECOLIN_RS23790] | -
CRNt8pp: L-carnitine/D-carnitine antiporter (periplasm) | D-Carnitine [cytosol] + L-Carnitine [periplasm] -> D-Carnitine [periplasm] + L-Carnitine [cytosol] | several | - | caiT [ECOLIN_RS00220] | -
CRNDt2rpp: D-carnitine outward transport (H+ antiport) | D-Carnitine [periplasm] + H+ [periplasm] <-> D-Carnitine [cytosol] + H+ [cytosol] | several | - | proP [ECOLIN_RS23790] | -
CRNDabcpp: D-carnitine transport via ABC system (periplasm) | ATP [cytosol] + D-Carnitine [periplasm] + H2O [cytosol] -> ADP [cytosol] + D-Carnitine [cytosol] + H+ [cytosol] + Phosphate [cytosol] | several | - | proX [ECOLIN_RS14940] and proV [ECOLIN_RS14930] and proW [ECOLIN_RS14935] | -
CRNDtex: D-carnitine transport via diffusion (extracellular to periplasm) | D-Carnitine [extracellular space] <-> D-Carnitine [periplasm] | several | - | ompN [ECOLIN_RS08090] or ompC [ECOLIN_RS12935] or phoE [ECOLIN_RS01820] or ompF [ECOLIN_RS04920] | -
CRNabcpp: L-carnitine transport via ABC system (periplasm) | ATP [cytosol] + L-Carnitine [periplasm] + H2O [cytosol] -> ADP [cytosol] + L-Carnitine [cytosol] + H+ [cytosol] + Phosphate [cytosol] | several | - | proX [ECOLIN_RS14940] and proV [ECOLIN_RS14930] and proW [ECOLIN_RS14935] | -
COBALT2tex: Cobalt (Co+2) transport via diffusion (extracellular to periplasm) | Co2+ [extracellular space] <-> Co2+ [periplasm] | several | - | phoE [ECOLIN_RS01820] or ompF [ECOLIN_RS04920] or ompN [ECOLIN_RS08090] or ompC [ECOLIN_RS12935] | -
COBALT2tpp: Cobalt transport in via permease (no H+) | Co2+ [periplasm] -> Co2+ [cytosol] | several | - | zupT [ECOLIN_RS17555] or corA [ECOLIN_RS21905] | -
COBALT2abcpp: Cobalt (Co+2) ABC transporter (periplasm) | Co2+ [cytosol] + ATP [cytosol] + H2O [cytosol] -> Co2+ [periplasm] + ADP [cytosol] + H+ [cytosol] + Phosphate [cytosol] | several | - | zntA [ECOLIN_RS19835] | -
COBALT2t3pp: Cobalt (Co+2) transport out via proton antiport (periplasm) | Co2+ [cytosol] + H+ [periplasm] -> Co2+ [periplasm] + H+ [cytosol] | several | - | fieF [ECOLIN_RS22550] | -
14GLUCANtexi: 1,4-alpha-D-glucan transport via diffusion (extracellular to periplasm) irreversible | 1,4-alpha-D-glucan [extracellular space] -> 1,4-alpha-D-glucan [periplasm] | several | 2.4.1.161 | lamB [ECOLIN_RS23305] | -
14GLUCANabcpp: 1,4-alpha-D-glucan transport via ABC system (periplasm) | 1,4-alpha-D-glucan [periplasm] + ATP [cytosol] + H2O [cytosol] -> 1,4-alpha-D-glucan [cytosol] + ADP [cytosol] + H+ [cytosol] + Phosphate [cytosol] | several | - | malG [ECOLIN_RS23280] and malE [ECOLIN_RS23290] and malK [ECOLIN_RS23300] and malF [ECOLIN_RS23285] | -
DINStex: Deoxyinosine transport via diffusion (extracellular to periplasm) | Deoxyinosine [extracellular space] <-> Deoxyinosine [periplasm] | several | - | phoE [ECOLIN_RS01820] or ompF [ECOLIN_RS04920] or ompN [ECOLIN_RS08090] or ompC [ECOLIN_RS12935] | -
DINSt2pp: Deoxyinosine transport in via proton symport (periplasm) | Deoxyinosine [periplasm] + H+ [periplasm] -> Deoxyinosine [cytosol] + H+ [cytosol] | several | - | nupG [ECOLIN_RS16485] | -
DIMPtex: DIMP transport via diffusion (extracellular to periplasm) | DIMP C10H12N4O7P [extracellular space] <-> DIMP C10H12N4O7P [periplasm] | several | - | phoE [ECOLIN_RS01820] or ompF [ECOLIN_RS04920] or ompN [ECOLIN_RS08090] or ompC [ECOLIN_RS12935] | -
CSNtex: Cytosine transport via diffusion (extracellular to periplasm) | Cytosine [extracellular space] <-> Cytosine [periplasm] | several | - | phoE [ECOLIN_RS01820] or ompF [ECOLIN_RS04920] or ompN [ECOLIN_RS08090] or ompC [ECOLIN_RS12935] | -
CSNt2pp: Cytosine transport in via proton symport (periplasm) | Cytosine [periplasm] + H+ [periplasm] -> Cytosine [cytosol] + H+ [cytosol] | several | - | codB [ECOLIN_RS02170] | -
XANt2pp: Xanthine transport in via proton symport (periplasm) | H+ [periplasm] + Xanthine [periplasm] -> H+ [cytosol] + Xanthine [cytosol] | several | - | xanQ [ECOLIN_RS16060] or xanP [ECOLIN_RS20810] or uacT [ECOLIN_RS16090] or rutG [ECOLIN_RS26455] | -
CYNTtex: Cyanate transport via diffusion (extracellular to periplasm) | Cyanate [extracellular space] <-> Cyanate [periplasm] | several | - | ompC [ECOLIN_RS12935] or phoE [ECOLIN_RS01820] or ompF [ECOLIN_RS04920] or ompN [ECOLIN_RS08090] | -
CYNTt2pp: Cyanate transport via proton symport (periplasm) | Cyanate [periplasm] + H+ [periplasm] -> Cyanate [cytosol] + H+ [cytosol] | several | - | - | -
XTSNtex: Xanthosine transport via diffusion (extracellular to periplasm) | Xanthosine [extracellular space] <-> Xanthosine [periplasm] | several | - | phoE [ECOLIN_RS01820] or ompF [ECOLIN_RS04920] or ompN [ECOLIN_RS08090] or ompC [ECOLIN_RS12935] | -
XTSNt2rpp: Xanthosine transport via proton symport (periplasm) | Xanthosine [periplasm] + H+ [periplasm] <-> H+ [cytosol] + Xanthosine [cytosol] | several | - | xapB [ECOLIN_RS13825] | -
CYStex: L-cysteine transport via diffusion (extracellular to periplasm) | L-Cysteine [extracellular space] <-> L-Cysteine [periplasm] | several | - | phoE [ECOLIN_RS01820] or ompF [ECOLIN_RS04920] or ompN [ECOLIN_RS08090] or ompC [ECOLIN_RS12935] | -
CYSabcpp: L-cysteine uptake via ABC system (periplasm) | L-Cysteine [periplasm] + ATP [cytosol] + H2O [cytosol] -> ADP [cytosol] + L-Cysteine [cytosol] + H+ [cytosol] + Phosphate [cytosol] | several | 3.6.3.21 | tcyL [ECOLIN_RS10925] and tcyJ [ECOLIN_RS10965] and tcyN [ECOLIN_RS10920] | -
CYSabc2pp: L-cysteine export via ABC system (cytoplasm to periplasm) | ATP [cytosol] + L-Cysteine [cytosol] + H2O [cytosol] -> ADP [cytosol] + L-Cysteine [periplasm] + H+ [cytosol] + Phosphate [cytosol] | several | 3.6.3.21 | cydD [ECOLIN_RS04720] and cydC [ECOLIN_RS04715] | -
CYStpp: L-cysteine export via facilitated transport | L-Cysteine [cytosol] -> L-Cysteine [periplasm] | several | - | eamB [ECOLIN_RS14590] or eamA [ECOLIN_RS08775] | -
CYTDtex: Cytidine transport via diffusion (extracellular to periplasm) | Cytidine [extracellular space] <-> Cytidine [periplasm] | several | - | phoE [ECOLIN_RS01820] or ompF [ECOLIN_RS04920] or ompN [ECOLIN_RS08090] or ompC [ECOLIN_RS12935] | -
CYTDt2pp_copy1: Cytidine transport in via proton symport (periplasm) | Cytidine [periplasm] + H+ [periplasm] -> Cytidine [cytosol] + H+ [cytosol] | several | - | nupC [ECOLIN_RS13760] or nupG [ECOLIN_RS16485] | -
CYTDt2pp_copy2: Cytidine transport in via proton symport (periplasm) | Cytidine [periplasm] + H+ [periplasm] <-> Cytidine [cytosol] + H+ [cytosol] | several | - | xapB [ECOLIN_RS13825] | -
DADNtex: Deoxyadenosine transport via diffusion (extracellular to periplasm) | Deoxyadenosine [extracellular space] <-> Deoxyadenosine [periplasm] | several | - | tsx [ECOLIN_RS02490] | -
DADNt2pp: Deoxyadenosine transport in via proton symport (periplasm) | Deoxyadenosine [periplasm] + H+ [periplasm] -> Deoxyadenosine [cytosol] + H+ [cytosol] | several | - | nupC [ECOLIN_RS13760] or nupG [ECOLIN_RS16485] | -
4PEPTtex: LalaDgluMdapDala (pentapeptide) transport via diffusion (extracellular to periplasm) | L-alanine-D-glutamate-meso-2,6-diaminoheptanedioate-D-alanine [extracellular space] <-> L-alanine-D-glutamate-meso-2,6-diaminoheptanedioate-D-alanine [periplasm] | several | - | phoE [ECOLIN_RS01820] or ompF [ECOLIN_RS04920] or ompN [ECOLIN_RS08090] or ompC [ECOLIN_RS12935] | -
4PEPTabcpp: Tetrapeptide (LalaDgluMdapDala) transport via ABC system (periplasm) | L-alanine-D-glutamate-meso-2,6-diaminoheptanedioate-D-alanine [periplasm] + ATP [cytosol] + H2O [cytosol] -> L-alanine-D-glutamate-meso-2,6-diaminoheptanedioate-D-alanine [cytosol] + ADP [cytosol] + H+ [cytosol] + Phosphate [cytosol] | several | - | (oppA [ECOLIN_RS07510] and oppF [ECOLIN_RS07530] and oppB [ECOLIN_RS07515] and oppC [ECOLIN_RS07520] and oppD [ECOLIN_RS07525]) or (yejA [ECOLIN_RS12730] and yejF [ECOLIN_RS12745] and yejB [ECOLIN_RS12735] and yejE [ECOLIN_RS12740]) | -
DHAtex: Dihydroxyacetone transport via diffusion (extracellular to periplasm) | Dihydroxyacetone [extracellular space] <-> Dihydroxyacetone [periplasm] | several | - | phoE [ECOLIN_RS01820] or ompF [ECOLIN_RS04920] or ompN [ECOLIN_RS08090] or ompC [ECOLIN_RS12935] | -
DHAtpp: Dihydroxyacetone transport via facilitated diffusion (periplasm) | Dihydroxyacetone [periplasm] <-> Dihydroxyacetone [cytosol] | several | - | - | -
ETOHtex: Ethanol transport via diffusion (extracellular to periplasm) | Ethanol [extracellular space] <-> Ethanol [periplasm] | several | - | phoE [ECOLIN_RS01820] or ompF [ECOLIN_RS04920] or ompN [ECOLIN_RS08090] or ompC [ECOLIN_RS12935] | -
ETOHtrpp: Ethanol reversible transport via diffusion (periplasm) | Ethanol [periplasm] <-> Ethanol [cytosol] | several | - | none (spontaneous) | -
DCAtex: Decanoate transport via diffusion (extracellular to periplasm) | Decanoate (n-C10:0) [extracellular space] <-> Decanoate (n-C10:0) [periplasm] | several | - | phoE [ECOLIN_RS01820] or ompF [ECOLIN_RS04920] or ompN [ECOLIN_RS08090] or ompC [ECOLIN_RS12935] | -
FACOAL100t2pp: Fatty-acid-CoA ligase (decanoate transport via vectoral Co-A coupling) | Decanoate (n-C10:0) [periplasm] + ATP [cytosol] + CoA [cytosol] + H+ [periplasm] -> AMP [cytosol] + Decanoyl-CoA (n-C10:0CoA) [cytosol] + H+ [cytosol] + Diphosphate [cytosol] | several | - | fadD [ECOLIN_RS10040] or fadK [ECOLIN_RS09505] | -
DCYTtex: Deoxycytidine transport via diffusion (extracellular to periplasm) | Deoxycytidine [extracellular space] <-> Deoxycytidine [periplasm] | several | - | tsx [ECOLIN_RS02490] | -
DCYTt2pp: Deoxycytidine transport in via proton symport (periplasm) | Deoxycytidine [periplasm] + H+ [periplasm] -> Deoxycytidine [cytosol] + H+ [cytosol] | several | - | nupC [ECOLIN_RS13760] or nupG [ECOLIN_RS16485] | -
ACNAMtex: N-acetylneuraminate transport via diffusion (extracellular to periplasm) | N-Acetylneuraminate [extracellular space] <-> N-Acetylneuraminate [periplasm] | several | - | nanC [ECOLIN_RS24735] or ompF [ECOLIN_RS04920] or ompC [ECOLIN_RS12935] | -
ACNAMt2pp: N-acetylneuraminate proton symport (periplasm) | N-Acetylneuraminate [periplasm] + H+ [periplasm] -> N-Acetylneuraminate [cytosol] + H+ [cytosol] | several | - | nanT [ECOLIN_RS18500] | -
DGSNtex: Deoxyguanosine transport via diffusion (extracellular to periplasm) | Deoxyguanosine [extracellular space] <-> Deoxyguanosine [periplasm] | several | - | phoE [ECOLIN_RS01820] or ompF [ECOLIN_RS04920] or ompN [ECOLIN_RS08090] or ompC [ECOLIN_RS12935] | -
DGSNt2pp: Deoxyguanosine transport in via proton symport (periplasm) | Deoxyguanosine [periplasm] + H+ [periplasm] -> Deoxyguanosine [cytosol] + H+ [cytosol] | several | - | nupG [ECOLIN_RS16485] | -
H2Stex: H2s transport via diffusion (extracellular to periplasm) | Hydrogen sulfide [extracellular space] <-> Hydrogen sulfide [periplasm] | several | - | ompN [ECOLIN_RS08090] or ompC [ECOLIN_RS12935] or phoE [ECOLIN_RS01820] or ompF [ECOLIN_RS04920] | -
H2St1pp: H2s transport (periplasm) | Hydrogen sulfide [cytosol] -> Hydrogen sulfide [periplasm] | several | - | none (spontaneous) | -
TYMtex: Tyramine transport via diffusion (extracellular to periplasm) | Tyramine [extracellular space] <-> Tyramine [periplasm] | several | - | phoE [ECOLIN_RS01820] or ompF [ECOLIN_RS04920] or ompN [ECOLIN_RS08090] or ompC [ECOLIN_RS12935] | -
CMPtex: CMP transport via diffusion (extracellular to periplasm) | CMP [extracellular space] <-> CMP [periplasm] | several | - | phoE [ECOLIN_RS01820] or ompF [ECOLIN_RS04920] or ompN [ECOLIN_RS08090] or ompC [ECOLIN_RS12935] | -
DUMPtex: DUMP transport via diffusion (extracellular to periplasm) | DUMP [extracellular space] <-> DUMP [periplasm] | several | - | phoE [ECOLIN_RS01820] or ompF [ECOLIN_RS04920] or ompN [ECOLIN_RS08090] or ompC [ECOLIN_RS12935] | -